aminomalonic acid
Homo sapiens, Comparative Toxicogenomics Database, MeSH C019249

Interactions in context:
- FMR1 5' UTR mutant form results in increased abundance of aminomalonic acid (PMID 27385396)

Effects on cell and tissue processes:
- [[Melatonin co-treated with ortho-topolin riboside] affects organic acid metabolic process] which results in decreased abundance of aminomalonic acid, in A549 Cells (PMID 38325522)
- [ortho-topolin riboside affects organic acid metabolic process] which results in decreased abundance of aminomalonic acid, in A549 Cells (PMID 35066937)
- [ortho-topolin riboside affects organic acid metabolic process] which results in decreased abundance of aminomalonic acid, in Lung, Cell Line, Tumor (PMID 35066937)
- [ortho-topolin riboside affects organic acid metabolic process] which results in decreased abundance of aminomalonic acid, in Lung, Cell Line (PMID 35066937)
- [ortho-topolin riboside affects organic acid metabolic process] which results in increased abundance of aminomalonic acid, in A549 Cells (PMID 35066937)
- [ortho-topolin riboside affects organic acid metabolic process] which results in increased abundance of aminomalonic acid, in Lung, Cell Line, Tumor (PMID 38325522)
